2-(2-chlorophenyl)-4-methyl-5-(pyridin-2-ylmethyl)-1H-pyrazolo(4,3-c)pyridine-3,6(2H,5H)-dione
organism not stated, Comparative Toxicogenomics Database, MeSH C554850

2-(2-chlorophenyl)-4-methyl-5-(pyridin-2-ylmethyl)-1H-pyrazolo(4,3-c)pyridine-3,6(2H,5H)-dione results in decreased activity of protein:
- NOX4 (PMID 24947524)
